EC 2.4.1.234: kaempferol 3-O-galactosyltransferase (BRENDA)
Reaction: UDP-alpha-D-galactose + kaempferol = UDP + kaempferol 3-O-beta-D-galactoside
Class: Transferases > Glycosyltransferases > Hexosyltransferases
Synonyms: F3GalTase, F3GaT, flavonoid 3-O-galactosyltransferase, flavonol 3-O-galactosyltransferase, galactosyltransferase, uridine diphosphogalactose-flavonol 3-O-, UDP-galactose:flavonoid 3-O-galactosyltransferase, UDP-galactose:flavonol 3-O-galactosyltransferase, UDPgalactose-flavonoid-3-O-glycosyltransferase, uridine diphosphogalactose-flavonol 3-O-galactosyltransferase
KEGG pathways: Biosynthesis of secondary metabolites; Flavone and flavonol biosynthesis
MetaCyc pathways: kaempferol diglycoside biosynthesis (pollen-specific); quercetin diglycoside biosynthesis (pollen-specific)

Protein in Petunia x hybrida: Q9SBQ8 (CMF) [Miller 1999]; Q9SBQ8 (V26, V10 and W78 plants, F3GalTase activity is specific to the Solanaceae) [Miller 2002]
Natural substrates and products in Petunia x hybrida: UDP-galactose + flavonol -> UDP + flavonol 3-O-beta-D-galactoside (F3GalTase controls the formation of a pollen-specific class of glycosylated flavonols, role in flavonol-induced pollen germination, F3GalTase is expressed exclusively in the male gametophyte, where it modifies a molecule required for functional pollen) [Miller 1999]; F3GalTase glycosylates the flavonols required for pollen germination, F3galtase gene regulation [Miller 2002]
Substrates and products in Petunia x hybrida: not: apigenin, naringenin, dihydroquercetin, pelargonidin, delphinidin, cyanidin, NAD+, ferrulic acid, sinapic acid, naphthylphthamic acid, gibberillic acid, indole acetic acid, abscisic acid, jasmonic acid, not in the reverse direction: kaempferol 3-O-glucoside, quercetin 3-O-glucoside [Miller 1999]; UDP + kaempferol 3-O-beta-D-galactoside <=> UDP-alpha-D-galactose + kaempferol [Miller 1999]; UDP-galactose + fisetin <=> UDP + fisetin 3-O-beta-D-galactoside (23.3% of the activity with kaempferol as substrate) [Miller 1999]; UDP-galactose + flavonol <=> UDP + flavonol 3-O-beta-D-galactoside (F3GalTase uses only UDP-galactose and flavonols to catalyze the formation of flavonol 3-O-galactosides, F3GalTase catalyzes the reverse reaction, generation of flavonols from UDP and flavonol 3-O-galactosides, almost as efficiently as the forward reaction) [Miller 1999]; UDP-galactose + galangin <=> UDP + galangin 3-O-beta-D-galactoside (15.1% of the activity with kaempferol as substrate) [Miller 1999]; UDP-galactose + isorhamnetin <=> UDP + isorhamnetin 3-O-beta-D-galactoside (13% of the activity with kaempferol as substrate) [Miller 1999]; UDP-galactose + kaempferide <=> UDP + kaempferide 3-O-beta-D-galactoside [Miller 1999]; UDP-galactose + kaempferol <=> UDP + kaempferol 3-O-beta-D-galactoside [Miller 1999]; UDP-galactose + morin <=> UDP + morin 3-O-beta-D-galactoside [Miller 1999]; UDP-galactose + myricetin <=> UDP + myricetin 3-O-beta-D-galactoside (23.4% of the activity with kaempferol as substrate) [Miller 1999]; UDP-galactose + quercetin <=> UDP + quercetin 3-O-beta-D-galactoside [Miller 1999]; UDP-galactose + rhamnetin <=> UDP + rhamnetin 3-O-beta-D-galactoside (6.9% of the activity with kaempferol as substrate) [Miller 1999]; UDP-galactose + flavonol -> UDP + flavonol 3-O-beta-D-galactoside (highly specific for flavonols and UDP-galactose) [Miller 2002]; UDP-galactose + kaempferol -> UDP + kaempferol 3-O-beta-D-galactoside [Miller 2002]; UDP-galactose + quercetin -> UDP + quercetin 3-O-beta-D-galactoside [Miller 2002]
Inhibitors (-) in Petunia x hybrida: not inhibited by 1% Triton X-100 [Miller 2002]
KM in Petunia x hybrida: 0.00096 mM for quercetin (pH 7.5, 43°C, forward reaction) [Miller 1999]; 0.0011 mM for kaempferol (pH 7.5, 43°C, forward reaction) [Miller 1999]; 0.00265 mM for quercetin 3-O-galactoside (pH 6, 43°C, reverse reaction) [Miller 1999]; 0.00847 mM for kaempferol 3-O-beta-D-galactoside (pH 6, 43°C, reverse reaction) [Miller 1999]; 0.066 mM for UDP (pH 6, 43°C, cosubstrate kaempferol 3-O-galactoside, reverse reaction) [Miller 1999]; 0.102 mM for UDP (pH 6, 43°C, cosubstrate quercetin 3-O-galactoside, reverse reaction) [Miller 1999]; 0.387 mM for UDP-galactose (pH 7.5, 43°C, cosubstrate quercetin, forward reaction) [Miller 1999]; 0.426 mM for UDP-galactose (pH 7.5, 43°C, cosubstrate kaempferol, forward reaction) [Miller 1999]
kcat in Petunia x hybrida: 50.9 s-1 for UDP (pH 6, 43°C, cosubstrate kaempferol 3-O-galactoside, reverse reaction) [Miller 1999]; 57.4 s-1 for UDP-galactose (pH 7.5, 43°C, cosubstrate quercetin, forward reaction) [Miller 1999]; 59.8 s-1 for quercetin (pH 7.5, 43°C, forward reaction) [Miller 1999]; 59.9 s-1 for kaempferol 3-O-beta-D-galactoside (pH 6, 43°C, reverse reaction) [Miller 1999]; 61.1 s-1 for kaempferol (pH 7.5, 43°C, forward reaction) [Miller 1999]; 61.2 s-1 for UDP-galactose (pH 7.5, 43°C, cosubstrate kaempferol, forward reaction) [Miller 1999]; 82.3 s-1 for quercetin 3-O-galactoside (pH 6, 43°C, reverse reaction) [Miller 1999]; 89.6 s-1 for UDP (pH 6, 43°C, cosubstrate quercetin 3-O-galactoside, reverse reaction) [Miller 1999]
Localisation in Petunia x hybrida: soluble (recombinant F3GalTase) [Miller 1999]
Source tissue in Petunia x hybrida: gametophyte (F3GalTase is expressed exclusively in the male gametophyte/pollen) [Miller 1999]; pollen (from anthers of stage 2-9 flowers, F3GalTase is expressed exclusively in the male gametophyte/pollen, where it modifies a molecule required for functional pollen, expression pattern during development) [Miller 1999]; flower (stage 6-9, corolla) [Miller 2002]; gametophyte (gametophytically-expressed F3GalTase) [Miller 2002]; pollen (pollen-specific enzyme) [Miller 2002]
Post-translational modification in Petunia x hybrida: proteolytic modification (residues 1-30 potentially comprise a cleavable signal sequence) [Miller 1999]
Subunits in Petunia x hybrida: monomer (1 * 45000, native and recombinant F3GalTase, SDS-PAGE, x * 48900, sequence calculation) [Miller 1999]
Molecular weight in Petunia x hybrida: 45000 Da (1 * 45000, native and recombinant F3GalTase, SDS-PAGE, x * 48900, sequence calculation) [Miller 1999]; 48900 Da (1 * 45000, native and recombinant F3GalTase, SDS-PAGE, x * 48900, sequence calculation) [Miller 1999]; 50000 Da (gel filtration, native PAGE) [Miller 1999]
pH optimum in Petunia x hybrida: 6 (reverse reaction) [Miller 1999]; 7.5-8 (forward reaction) [Miller 1999]
Temperature optimum in Petunia x hybrida: 43 °C (assay at, preincubation for 15 min at 43°C results in 5% loss of activity compared with the activity without preincubation) [Miller 1999]; 50 °C (maximum activity, but preincubation for 15 min at 50°C results in 26% loss of activity compared with the activity without preincubation) [Miller 1999]
pI in Petunia x hybrida: 4.9 [Miller 1999]
Thermal stability in Petunia x hybrida: 43 °C (preincubation for 15 min at 43°C results in 5% loss of activity compared with the activity without preincubation) [Miller 1999]; 50 °C (maximum activity, but preincubation for 15 min at 50°C results in 26% loss of activity compared with the activity without preincubation) [Miller 1999]
Organic solvents in Petunia x hybrida: Triton X-100 (1%, no reduction of activity during extraction) [Miller 2002]
Cloning in Petunia x hybrida: from pollen, full-length cDNA, expression in Escherichia coli, sequencing [Miller 1999]; F3GalTase cDNA from V26 plants, expression in Escherichia coli TOP10, sequencing, F3galtase gene structure, genomic organization [Miller 2002]
Purification in Petunia x hybrida: native F3GalTase [Miller 1999]

Protein in Vigna mungo: NIAS no. R-30 [Ishikura 1993]
Reaction and mechanism in Vigna mungo: UDP-alpha-D-galactose + kaempferol = UDP + kaempferol 3-O-beta-D-galactoside (acts on the endogenous flavonols kaempferol and quercetin, to a lesser extend on myricetin and fisetin, and weakly on galangin and isorhamnetin, the reaction can occur equally well in both directions) [Ishikura 1993]
Substrates and products in Vigna mungo: no/poor substrates: kaempferol 5,7,4-trimethylether, quercetin 5-monomethylether, kaempferol 3-O-galactoside, kaempferol 7-O-glucoside, kaempferol 7-O-rhamnoside, dihydrokaempferol, dihydroquercetin, eriodictyol [Ishikura 1993]; UDP-D-galactose + isorhamnetin -> UDP + isorhamnetin 3-O-beta-D-galactoside (kaempferol, isorhamnetin and quercetin are the best substrates, F3GaT transfers a galactosyl residue exclusively to the 3-hydroxyl group of the substrate, 106% of the activity with kaempferol as substrate) [Ishikura 1993]; UDP-D-galactose + kaempferol -> UDP + kaempferol 3-O-beta-D-galactoside (kaempferol, isorhamnetin and quercetin are the best substrates, F3GaT transfers a galactosyl residue exclusively to the 3-hydroxyl group of the substrate; product: trifolin) [Ishikura 1993]; UDP-D-galactose + kaempferol 4'-monomethylether -> UDP + kaempferol 4'-monomethylether 3-O-beta-D-galactoside (79% of the activity with kaempferol as substrate) [Ishikura 1993]; UDP-D-galactose + myricetin -> UDP + myricetin 3-O-beta-D-galactoside (28% of the activity with kaempferol as substrate) [Ishikura 1993]; UDP-D-galactose + quercetin -> UDP + quercetin 3-O-beta-D-galactoside (kaempferol, isorhamnetin and quercetin are the best substrates, F3GaT transfers a galactosyl residue exclusively to the 3-hydroxyl group of the substrate, 104% of the activity with kaempferol as substrate) [Ishikura 1993]; UDP-D-galactose + quercetin 7-O-glucoside -> UDP + quercetin 7-O-glucoside-3-O-beta-D-galactoside (33% of the activity with kaempferol as substrate) [Ishikura 1993]; UDP-D-galactose + rhamnetin -> UDP + rhamnetin 3-O-beta-D-galactoside (75% of the activity with kaempferol as substrate) [Ishikura 1993]
Activators (+) in Vigna mungo: 2-mercaptoethanol (14 mM, activates) [Ishikura 1993]; dithioerythritol (10 mM, activates) [Ishikura 1993]; EDTA (1-10 mM, activates) [Ishikura 1993]
Inhibitors (-) in Vigna mungo: CaCl2 (1 mM: 29% inhibition, 10 mM: 53% inhibition) [Ishikura 1993]; CoCl2 (1 mM, 62% inhibition) [Ishikura 1993]; CuCl2 (1 mM, 100% inhibition) [Ishikura 1993]; iodoacetate (1 mM, 47% inhibition) [Ishikura 1993]; MgCl2 (1 mM: 31% inhibition, 10 mM: 37% inhibition) [Ishikura 1993]; MnCl2 (1 mM: 62% inhibition, 10 mM: 43% inhibition) [Ishikura 1993]; not inhibited by KCl, iodoacetamide [Ishikura 1993]; N-ethylmaleimide (1 mM, 89% inhibition, 14 mM 2-mercaptoethanol completely restores activity) [Ishikura 1993]; p-chloromercuribenzoate (1 mM, 100% inhibition, 14 mM 2-mercaptoethanol completely restores activity) [Ishikura 1993]; Phenylmercuriacetate (1 mM, 98% inhibition) [Ishikura 1993]; ZnCl2 (1 mM, 97% inhibition) [Ishikura 1993]
KM in Vigna mungo: 0.0004 mM for kaempferol (pH 8, 30°C) [Ishikura 1993]; 0.125 mM for UDP-D-galactose (pH 8, 30°C, cosubstrate kaempferol) [Ishikura 1993]
Specific activity in Vigna mungo: 0.335 µmol/min/mg (pH 8, 30°C) [Ishikura 1993]
Localisation in Vigna mungo: soluble [Ishikura 1993]
Source tissue in Vigna mungo: seedling (8 days old) [Ishikura 1993]
Molecular weight in Vigna mungo: 43000 Da (gel filtration) [Ishikura 1993]
pH optimum in Vigna mungo: 7.5 (in histidine-HCl buffer) [Ishikura 1993]; 8 (in imidazole-HCl buffer) [Ishikura 1993]
pI in Vigna mungo: 6 (chromatofocusing) [Ishikura 1993]
Stability in Vigna mungo: 14 mM 2-mercaptoethanol stabilizes [Ishikura 1993]
Storage in Vigna mungo: -20°C, 20 mM imidazole-HCl, pH 8, 10% glycerol, one week, 100% loss of activity [Ishikura 1993]; -20°C, 20 mM imidazole-HCl, pH 8, 14 mM 2-mercaptoethanol, 10% glycerol, 2 days or one week, 35-36% loss of activity [Ishikura 1993]
Purification in Vigna mungo: 404.3fold [Ishikura 1993]
Names used in Vigna mungo: F3GalTase [Ishikura 1993]; F3GaT [Ishikura 1993]; flavonoid 3-O-galactosyltransferase [Ishikura 1993]; flavonol 3-O-galactosyltransferase [Ishikura 1993]; galactosyltransferase, uridine diphosphogalactose-flavonol 3-O- [Ishikura 1993]; UDP-galactose:flavonoid 3-O-galactosyltransferase [Ishikura 1993]; UDP-galactose:flavonol 3-O-galactosyltransferase [Ishikura 1993]; UDPgalactose-flavonoid-3-O-glycosyltransferase [Ishikura 1993]; uridine diphosphogalactose-flavonol 3-O-galactosyltransferase [Ishikura 1993]

Protein in Petunia sp.: studied in [Taylor 1998, Taylor 2002]
Natural substrates and products in Petunia sp.: UDP-D-galactose + quercetin <=> UDP + quercetin 3-O-beta-D-galactoside (role in pollen germination; product: quercetin 3-O-beta-D-galactoside induces pollen germination via the reverse activity) [Taylor 1998]; UDP-galactose + flavonol <=> UDP + flavonol 3-O-beta-D-galactoside (F3GalTase controls the formation of glycosylated flavonols in pollen, enzyme also catalzes the reverse reaction, i.e the production of flavonol aglycone from the galactoside and UDP, and has therefore the potential to control the level of the bioactive flavonol species and as a result, pollen germination, the direction of the reaction could be controlled in vivo by localized hydronium ion changes, control mechanisms of the reversible reaction) [Taylor 1998]; UDP-galactose + kaempferol <=> UDP + kaempferol 3-O-beta-D-galactoside (role in pollen germination, the direction of the reaction could be controlled in vivo by localized hydronium ion changes; product: kaempferol 3-O-beta-D-galactoside induces pollen germination via the reverse activity) [Taylor 1998]; UDP-galactose + kaempferol <=> UDP + kaempferol 3-O-beta-D-galactoside (role in pollen germination, F3GalTase is a gametophyte-specific enzyme, that controls the accumulation of glycosylated flavonols in pollen; product: endogenous product in pollen, which stimulates pollen germination) [Taylor 2002]; UDP-galactose + quercetin <=> UDP + quercetin 3-O-beta-D-galactoside (role in pollen germination, F3GalTase is a gametophyte-specific enzyme, that controls the accumulation of glycosylated flavonols in pollen; product: endogenous product in pollen, which stimulates pollen germination) [Taylor 2002]
Substrates and products in Petunia sp.: not: UDP-glucose [Taylor 1998]; UDP-D-galactose + quercetin <=> UDP + quercetin 3-O-beta-D-galactoside [Taylor 1998]; UDP-galactose + flavonol <=> UDP + flavonol 3-O-beta-D-galactoside (absolute requirement for UDP-galactose) [Taylor 1998]; UDP-galactose + kaempferol <=> UDP + kaempferol 3-O-beta-D-galactoside [Taylor 1998]; UDP-galactose + 2-(3-benzoylphenyl)-3,5,7-trihydroxychromen-4-one -> UDP + 2-(3-benzoylphenyl)-3,5,7-trihydroxychromen-4-one galactoside (20-30% of the activity with kaempferol as substrate) [Taylor 2002]; UDP-galactose + kaempferol <=> UDP + kaempferol 3-O-beta-D-galactoside (F3GalTase is a highly discriminating and efficient enzyme) [Taylor 2002]; UDP-galactose + quercetin <=> UDP + quercetin 3-O-beta-D-galactoside (F3GalTase is a highly discriminating and efficient enzyme) [Taylor 2002]
Inhibitors (-) in Petunia sp.: 2-(3-benzoylphenyl)-3,5,7-trihydroxychromen-4-one (irreversible inhibitor, the effects of the inhibitor are mediated by UV-A light treatment, binding characteristics, kaempferol protects against inhibition) [Taylor 2002]
KM in Petunia sp.: 0.011 mM for kaempferol (forward reaction) [Taylor 1998]; 0.013 mM for UDP (cosubstrate kaempferol 3-O-beta-D-galactoside, reverse reaction) [Taylor 1998]; 0.039 mM for kaempferol 3-O-beta-D-galactoside (reverse reaction) [Taylor 1998]; 0.318 mM for UDP-galactose (cosubstrate kaempferol, forward reaction) [Taylor 1998]; 0.0011 mM for kaempferol [Taylor 2002]
Localisation in Petunia sp.: localization of F3GalTase in pollen [Taylor 2002]
Source tissue in Petunia sp.: pollen (surface localized) [Taylor 1998]; gametophyte (gametophyte-specific enzyme) [Taylor 2002]; pollen (CMF) [Taylor 2002]
Subunits in Petunia sp.: monomer [Taylor 2002]
pH optimum in Petunia sp.: 5.5 (reverse reaction) [Taylor 1998]; 7.5 (forward reaction) [Taylor 1998]; 6 (reverse activity) [Taylor 2002]; 8 (forward activity) [Taylor 2002]
pH range in Petunia sp.: 5.5-7.5 (the activity of the forward reaction is 1.6fold higher at pH 7.5 than at 5.5, the activity of the reverse reaction is 8fold higher at pH 5.5 than at 7.5) [Taylor 1998]
Cloning in Petunia sp.: expression in Escherichia coli [Taylor 2002]

Protein in Apium graveolens: A0A346XR64 [Feng 2018]
Substrates and products in Apium graveolens: UDP-alpha-D-galactose + cyanidin -> UDP + cyanidin 3-O-beta-D-galactoside (reaction of EC 2.4.1.294) [Feng 2018]; UDP-alpha-D-galactose + kaempferol -> UDP + kaempferol 3-O-beta-D-galactoside (53% of the activity compared to cyanidin) [Feng 2018]; UDP-alpha-D-galactose + peonidin -> UDP + peonidin 3-O-beta-D-galactoside (26% of the activity compared to cyanidin) [Feng 2018]; UDP-alpha-D-galactose + quercetin -> UDP + quercetin 3-O-beta-D-galactoside (25% of the activity compared to cyanidin) [Feng 2018]
Function in Apium graveolens: metabolism (the enzyme is involved in anthocyanin galactosylation in Apium graveolens) [Feng 2018]
Names used in Apium graveolens: UCGalT1 [Feng 2018]; UDP-galactose:cyanidin 3-O-galactosyltransferase [Feng 2018]

Protein in Petunia x hybrida CMF: Q9SBQ8 (CMF) [Miller 1999]
Natural substrates and products in Petunia x hybrida CMF: UDP-galactose + flavonol -> UDP + flavonol 3-O-beta-D-galactoside (F3GalTase controls the formation of a pollen-specific class of glycosylated flavonols, role in flavonol-induced pollen germination, F3GalTase is expressed exclusively in the male gametophyte, where it modifies a molecule required for functional pollen) [Miller 1999]
Substrates and products in Petunia x hybrida CMF: not: apigenin, naringenin, dihydroquercetin, pelargonidin, delphinidin, cyanidin, NAD+, ferrulic acid, sinapic acid, naphthylphthamic acid, gibberillic acid, indole acetic acid, abscisic acid, jasmonic acid, not in the reverse direction: kaempferol 3-O-glucoside, quercetin 3-O-glucoside [Miller 1999]; UDP-galactose + flavonol <=> UDP + flavonol 3-O-beta-D-galactoside (F3GalTase uses only UDP-galactose and flavonols to catalyze the formation of flavonol 3-O-galactosides, F3GalTase catalyzes the reverse reaction, generation of flavonols from UDP and flavonol 3-O-galactosides, almost as efficiently as the forward reaction) [Miller 1999]; UDP-galactose + kaempferol <=> UDP + kaempferol 3-O-beta-D-galactoside [Miller 1999]; UDP-galactose + quercetin <=> UDP + quercetin 3-O-beta-D-galactoside [Miller 1999]

Protein in Nicotiana tabacum: cv. Xanthi, F3GalTase activity is specific to the Solanaceae [Miller 2002]
Substrates and products in Nicotiana tabacum: UDP-galactose + flavonol -> UDP + flavonol 3-O-beta-D-galactoside [Miller 2002]
Source tissue in Nicotiana tabacum: gametophyte (gametophytically-expressed F3GalTase) [Miller 2002]; pollen (lower F3GalTase activity than in Petunia hybrida pollen) [Miller 2002]
Cloning in Nicotiana tabacum: F3galtase gene structure [Miller 2002]

Protein in Camellia sinensis: studied in [Dong 2019]
Function in Camellia sinensis: metabolism (the enzyme is specifically involved in the biosynthesis of flavonol 3-O galactosides. It plays a critical role in regulating the biosynthesis and accumulation of flavonol glycosides in response to N supply) [Dong 2019]
Expression in Camellia sinensis: down-regulated (relatively suppressed in N deficient conditions or conditions with excess of N compared with conditions with normal N availability) [Dong 2019]
Source tissue in Camellia sinensis: leaf [Dong 2019]
Names used in Camellia sinensis: F3GalT [Dong 2019]

Protein in Nicotiana alata / Solanum lycopersicum / Solanum tuberosum: F3GalTase activity is specific to the Solanaceae [Miller 2002]
Substrates and products in Nicotiana alata / Solanum lycopersicum / Solanum tuberosum: UDP-galactose + flavonol -> UDP + flavonol 3-O-beta-D-galactoside [Miller 2002]
Source tissue in Nicotiana alata / Solanum lycopersicum / Solanum tuberosum: gametophyte (gametophytically-expressed F3GalTase) [Miller 2002]; pollen (lower F3GalTase activity than in Petunia hybrida pollen) [Miller 2002]

References:
[Ishikura 1993] Ishikura, N.; Mato, M. Partial purification and some properties of flavonol 3-O-glycosyltransferases from seedlings of Vigna mungo, with special reference to the formation of kaempferol 3-O-galactoside and 3-O-glucoside (1993), Plant Cell Physiol., 34, 329-335.
[Taylor 1998] Taylor, L.P.; Strenge, D.; Miller, K.D. The role of glycosylation in flavonol-induced pollen germination (1998), Adv. Exp. Med. Biol., 439, 35-44.
[Taylor 2002] Taylor, L.P.; Miller, K.D. The use of a photoactivatable kaempferol analogue to probe the role of flavonol 3-O-galactosyltransferase in pollen germination (2002), Adv. Exp. Med. Biol., 505, 41-50.
[Miller 1999] Miller, K.D.; Guyon, V.; Evans, J.N.S.; Shuttleworth, W.A.; Taylor, L.P. Purification, cloning, and heterologous expression of a catalytically efficient flavonol 3-O-galactosyltransferase expressed in the male gametophyte of Petunia hybrida (1999), J. Biol. Chem., 274, 34011-34019.
[Miller 2002] Miller, K.D.; Strommer, J.; Taylor, L.P. Conservation in divergent solanaceous species of the unique gene structure and enzyme activity of a gametophytically-expressed flavonol 3-O-galactosyltransferase (2002), Plant Mol. Biol., 48, 233-242.
[Dong 2019] Dong, F.; Hu, J.; Shi, Y.; Liu, M.; Zhang, Q.; Ruan, J. Effects of nitrogen supply on flavonol glycoside biosynthesis and accumulation in tea leaves (Camellia sinensis) (2019), Plant Physiol. Biochem., 138, 48-57 .
[Feng 2018] Feng, K.; Xu, Z.S.; Liu, J.X.; Li, J.W.; Wang, F.; Xiong, A.S. Isolation, purification, and characterization of AgUCGalT1, a galactosyltransferase involved in anthocyanin galactosylation in purple celery (Apium graveolens L.) (2018), Planta, 247, 1363-1375 .